Possible Homo sapiens genes, matched automatically to the figure's text: MTOR, PTPN11, IVNS1ABP, PRKAA1, PRKAA2, PRKAB1, PRKAB2, PRKAG1, PRKAG2, PRKAG3, BECN1, VAPA, LZTR1

Caption: Schematic illustration of RSV interaction with autophagy. The RSV NS1 protein inhibits the mTOR-S6KP70 signaling pathway that triggers autophagosome accumulation. The NS2 protein stabilizes Beclin1 via ISGylation. This interaction causes the successful induction of autophagosome accumulation. RSV may cause cholesterol accumulation in lysosomes and weaken VAP-A and ORP1L binding which enables autophagosome accumulation. AMPK activation during RSV infection induces autophagy by inhibiting the mTOR pathway and activation of autophagosome degradation. The LDLR knock out inhibits RSV infection by mediating lysosomal cholesterol metabolism and autophagy. The production of inflammatory cytokines and the activation of apoptosis are inhibited by the enhanced process of autophagy. This figure was created with BioRender.com. Licensing Right: KV27RKQMGG
Paper: Autophagy and Respiratory Viruses: Mechanisms, Viral Exploitation, and Therapeutic Insights. Farnaz Aligolighasemabadi, et al. Cells. 2025 Mar;14(6). PMC11941543, F3
Pathway figure: RSV interaction with autophagy
